Pathway figure: Identification of the oxytocin signaling pathway in cataract GWASsComprehensive visualization of molecular and signaling interactions mediated by oxytocin (OXT) and its receptor OXTR in neurons and microglia
Paper: Genome-wide association study reveals genetic mechanisms underlie eye disorders and comorbidities. Chia-Ni Hsiung, et al. HGG Adv. 2026 Jan 15;7(1). PMC12524058, F4
Automatic matches of the figure's words to Homo sapiens gene names (unchecked): TRPV1, EGFR, RAF1, MTOR, OXT, SLC12A5, OXTR, KCNJ13, TLR4, EIF2A, MAPK7, PLCB3, PTPN1, ATF4, DDIT3, IL6, TNF, RGS2, ADCYAP1, IL1B

Caption: Identification of the oxytocin signaling pathway in cataract GWASsComprehensive visualization of molecular and signaling interactions mediated by oxytocin (OXT) and its receptor OXTR in neurons and microglia. Key pathways include calcium signaling, protein kinase pathways (e.g., PKC and ERK1/2), and transcription factors such as CREB, which regulate processes such as social behavior, synaptic formation, and learning
